SHOC2 (soc-2 suppressor of clear homolog (C. elegans))
Signalling relations curated in SPIKE. Organism: Homo sapiens.

- Interacts with: HRAS (Y2H) [PMID 17145710]; ERBIN (Y2H) [PMID 16301319, 17145710]